ribose-phosphate pyrophosphokinase
KEGG ortholog K00948
Symbol: PRPS, prsA
EC: 2.7.6.1

## Reactions catalysed
- ATP + D-Ribose 5-phosphate <=> AMP + 5-Phospho-alpha-D-ribose 1-diphosphate (R01049)

## Pathways
- Pentose phosphate pathway (map00030)
- Purine metabolism (map00230)
- Metabolic pathways (map01100)
- Biosynthesis of secondary metabolites (map01110)
- Microbial metabolism in diverse environments (map01120)
- Carbon metabolism (map01200)
- Biosynthesis of amino acids (map01230)

## Modules
- PRPP biosynthesis, ribose-5P => PRPP (M00005)

## Diseases
- Phosphoribosylpyrophosphate synthetase superactivity (H00196)
- Charcot-Marie-Tooth disease (H00264)
- Arts syndrome (H00946)
- Deafness, X-linked (H01209)

## Functional classification
- Enzymes > 2. Transferases > 2.7  Transferring phosphorus-containing groups > 2.7.6  Diphosphotransferases > 2.7.6.1  ribose-phosphate diphosphokinase

## Genes in model organisms
- Homo sapiens (human): PRPS1L1, PRPS1, PRPS2
- Mus musculus (house mouse): Prps2, Prps1, Prps1l3, Prps1l1
- Drosophila melanogaster (fruit fly): Prps
- Caenorhabditis elegans (nematode): R151.2
- Saccharomyces cerevisiae (budding yeast): PRS4, PRS2, PRS3, PRS1, PRS5
- Arabidopsis thaliana (thale cress): PRS2, AT2G35390, AT2G44530
- Escherichia coli K-12 MG1655: prs
- Bacillus subtilis subsp. subtilis 168: prs
- Rattus norvegicus (rat): Prps2, Prps1, Prps1l1, Prps1l3
- Danio rerio (zebrafish): prps1a, prps1b
- Schizosaccharomyces pombe (fission yeast): SPOM_SPCC1620.06C, prs5, SPOM_SPAC4A8.14
- Oryza sativa japonica (Japanese rice): 107276220, 4328168, 4341535
- Mycobacterium tuberculosis H37Rv: prsA
- Pseudomonas aeruginosa PAO1: prs
- Synechocystis sp. PCC 6803: prsA

## Cross-references
- COG: COG0462
- GO: 0004749

## References
- Hove-Jensen B et al. Phosphoribosylpyrophosphate synthetase of Escherichia coli. Properties of the purified enzyme and primary structure of the prs gene. J Biol Chem 261:6765-71 (1986) PMID:3009477
- Switzer RL. Regulation and mechanism of phosphoribosylpyrophosphate synthetase. I. Purification and properties of the enzyme from Salmonella typhimurium. J Biol Chem 244:2854-63 (1969) PMID:4306285
